phosphonoacetate degradation (MetaCyc pathway; reactions matched in BKMS-react)

- phosphonoacetate hydrolase (EC 3.11.1.2) [Escherichia coli K-12 yjdM]: Phosphonoacetate + H2O = acetate + phosphate
   note: natural substrates
   ids: KEGG R00318; MetaCyc 3.11.1.2-RXN; BRENDA BR2410
Gene names in square brackets are Swiss-Prot proteins with that EC number.